MNXR140124: nitrate reductase (cytochrome)

Reaction: nitrite (MNXM107) + 2 an oxidized [NapC protein] (MNXM1089795) + H2O (WATER) = 2 a reduced [NapC protein] (MNXM1089820) + 2 H(+) (MNXM1) + nitrate (MNXM732398)
Mass and charge balanced.
EC numbers: 1.9.6.1 (nitrate reductase (cytochrome))

The same reaction in each source database:
- MetaCyc NITRATE-REDUCTASE-CYTOCHROME-RXN: nitrate + 2 a reduced [NapC protein] + 2 H+ => H2O + 2 an oxidized [NapC protein] + nitrite
